Complement Pathway (SMP0063814, PW064819)

Organism: Homo sapiens
Category: Protein Pathway / Immunological; Kinase Signaling; Pathogen-Activated Signaling; Cellular Response

Summary:
The complement system includes three separate pathways that lead to complement's activation. These pathways all have different molecules that trigger their activation, but all of them lead to a response by phagocytes as part of a response by the innate immune system. In the alternative pathway, complement factor C3 can spontaneously hydrolyze to form a complex with water. Complement factor D is a protease that can work at the same time, and it cleaves complement factor B into factors Ba and Bb. the C3(H2O) complex can bind to factor Bb, which is a C3 convertase, and works to cleave factor C3 into C3a and C3b more quickly. The C3(H2O)Bb complex also binds factor B, leading to easier cleavage into Ba and Bb by factor D. Following this, complement factor C3b can bind to the surface of cells, and on host cells, proteins on the cell membrane can bind to C3b, preventing it from forming complement factor C5 convertase. However, on pathogen cells, these proteins do not exist, complement factor Bb can bind to two molecules of C3b, forming a C5-convertase which is the end point of the other two pathways. In the lectin pathway, mannan-binding lectin serine proteases (MASP) 1 and 2, as well as mannose-binding protein C bind to carbohydrates, specifically mannose, glucose and sugars with specific hydroxide group placements. These sugars are found in the cell walls of bacteria such as salmonella and listeria, as well as some viruses, including HIV-1, and fungal pathogens, such as candida. After the sugar is bound by the proteins, it activates the serine proteases, which then can cleave complement C2 and C4 into C2a, C2b, C4a and C4b respectively. Factors C4b and C2a (sometimes called C2b) can interact to form C3 convertase, which is identical in function to the C3 convertase formed by the alternative pathway, and it works to cleave C3 into C3a and C3b more quickly. Finally for this pathway, a molecule of C3b interacts with the preexisting C3 convertase complex, forming the C5 convertase complex that cleaves factor C5 into C5a and C5b. The final pathway that leads to this point is the classical complement pathway. This pathway is activated by the binding of aggregated antibody-antigen complexes, as well as components of viral and bacterial cells such as lipopolysaccharides, to the C1q protein. C1q is part of the C1 complex, which also includes C1s and C1r. Binding of a substance to C1q causes a conformational change in C1r and C1s, allowing C1s to become an active protease, which then is able to cleave complement factors C2 and C4 into their a and b fragments, as in the lectin pathway. The remainder of the pathway is identical to that of the lectin pathway. Finally, after cleavage of C5 into C5a and C5b by any of the pathways, complement componenets C6, 7, 8 and 9 can interact with component C5b in order to form the membrane attack complex. This complex attaches to the plasma membrane of pathogen cells, forming a hole in the membrane and allowing diffusion of molecules in the cell, and eventually cell death if enough attack complex form.

Proteins:
Complement C5a (C5, P01031); Plasma protease C1 inhibitor (SERPING1, P05155); Complement C4-A (C4A, P0C0L4); Complement C4-B (C4B, P0C0L5); Complement factor Bb (CFB, P00751); Complement component C8 alpha chain (C8A, P07357); Complement component C7 (C7, P10643); Complement component C6 (C6, P13671); Complement component C9 (C9, P02748); Complement C5b (C5, P01031); Complement C5 (C5, P01031); Complement C2-B (C2, P06681); Complement C2 (C2, P06681); Complement C2-A (C2, P06681); Complement C1s subcomponent precursor (C1S, P09871); Complement factor B (CFB, P00751); Complement factor D (CFD, P00746); Complement C1r subcomponent (C1R, P00736); Complement C1q subcomponent subunit C (C1QC, P02747); Complement C1q subcomponent subunit B (C1QB, P02746); Complement C1q subcomponent subunit A (C1QA, P02745); Mannan-binding lectin serine protease 1 (MASP1, P48740); Complement factor Ba (CFB, P00751); Complement C3 (C3, P01024); Complement C3a (C3, P01024); Complement C3b (C3, P01024); Mannose-binding protein C (MBL2, P11226); Mannan-binding lectin serine protease 2 (MASP2, O00187)

Metabolites:
Carbohydrate

Reactions:
1. Complement C3 (C3) => Complement C3b (C3) + Complement C3a (C3)
2. Complement C4 (C4A, C4B) => Complement C4-A (C4A) + Complement C4-B (C4B)
3. Complement factor B (CFB) => C3C5 convertase (1) (C3, CFB) + Complement factor Ba (CFB)
4. Complement C2 (C2) => C3C5 convertase (2) (C4B, C2) + Complement C2-B (C2)
5. Complement C5 (C5) => Complement C5a (C5) + Complement C5b (C5)

Regulation:
Complement C5b (C5) activates (+) MAC (Membrane Attack Complex) (C7, C8A, C9, C6, C5)
Complement C3b (C3) activates (+) C3C5 convertase (1) (C3, CFB)
C3C5 convertase (1) (C3, CFB) activates (+) Complement C3 (C3)
C3C5 convertase (1) (C3, CFB) activates (+) Complement C5 (C5)
C3C5 convertase (2) (C4B, C2) activates (+) Complement C5 (C5)
Complement C4-B (C4B) activates (+) C3C5 convertase (2) (C4B, C2)
C3C5 convertase (2) (C4B, C2) activates (+) Complement C3 (C3)
Complement factor D (CFD) activates (+) Complement factor B (CFB)
Fb,C3 with H2O activates Complement C3
[MBL2,MASP1,MASP2 complex:Carbohydrate] activates (+) Complement C3 (C3)
[MBL2,MASP1,MASP2 complex:Carbohydrate] activates (+) Complement C4 (C4A, C4B)
C1q Complex activates Complement C4
Plasma protease C1 inhibitor (SERPING1) activates (+) C1q Complex (C1QA, C1QB, C1QC, C1R, C1S)
Complement component C6 (C6) activates (+) Complement C5b (C5)
Complement component C9 (C9) activates (+) Complement C5b (C5)
Complement component C8  activates (+) Complement C5b (C5)
Complement component C7 (C7) activates (+) Complement C5b (C5)

References:
PMID 24161035, PMID 2579379, PMID 1238393, PMID 7539791, PMID 2972794, PMID 8575831, PMID 9759862, PMID 14989716, PMID 1988494, PMID 8012361, PMID 1984448, PMID 3365401, PMID 690134